Pathway: Secondary metabolite biosynthesis
Organism: Aspergillus neoniger (strain CBS 115656)

Class: Secondary metabolite biosynthesis

Member: Malformin synthetase mlfA, gene mlfA, UniProt A0A318Z3U0, EC 6.3.2.-
  Function: Nonribosomal peptide synthetase; part of the gene cluster that mediates the biosynthesis of malformins, cyclic pentapeptides with a disulfide bond between 2 consecutive cysteins, that show potential anti-tumor as well as antimalarial and antitrypanosomal properties (PubMed:30560908). The nonribosomal peptide synthetase mlfA is responsible of the formation of the cyclic pentapeptide (Probable). The malformin biosynthesis clusters in malformin-producing fungi also contain enzymes involved in the formation of the disulfide bond between the two consecutive cysteins within malformins, in addition to additional tailoring enzymes such as methyltransferases or oxidoreductases. They are also composed of up to 4 major facilitator superfamily transporters, and transcription factors probably involved in the regulation of the expression of those clusters (Probable).
  Evidence for the pathway: curator inference (PMID:30560908)
